1-deoxy-D-xylulose 5-phosphate biosynthesis in Thermotoga sp. (strain RQ2)

Class: Metabolic intermediate biosynthesis

Sub-pathway: 1-deoxy-D-xylulose 5-phosphate from D-glyceraldehyde 3-phosphate and pyruvate
Step 1 of 1: 1-deoxy-D-xylulose-5-phosphate synthase, gene dxs (TRQ2_1054), UniProt B1LAQ3, EC 2.2.1.7
  D-glyceraldehyde 3-phosphate + pyruvate + H(+) = 1-deoxy-D-xylulose 5-phosphate + CO2 [RHEA:12605]
  Cofactors: Mg(2+), thiamine diphosphate
  Function: Catalyzes the acyloin condensation reaction between C atoms 2 and 3 of pyruvate and glyceraldehyde 3-phosphate to yield 1-deoxy-D-xylulose-5-phosphate (DXP).
  Evidence for the pathway: by sequence model
